col10a1a (ZFIN:ZDB-GENE-030131-8373)
Organism: Danio rerio
Type: Gene Ontology causal activity model

Annotated activities:
- col10a1a acts causally upstream of or within fin regeneration [PMID 26933814]